Organism: Sus scrofa
Source: PhosphoSitePlus regulatory sites

Modified sites with a known effect (1):
- S16 phosphorylation: PSWLRRAsAPLPGLS | domain Crystallin | function: molecular association, regulation | protein binding: ACTG1 (induced) | PMID 10790164

Protein: HSPB6 (heat shock protein family B (small) member 6)
Protein type: Chaperone; Heat shock protein
UniProt: F1RM62
